avermectin
Columba livia, Comparative Toxicogenomics Database, MeSH C019264

Avermectin results in increased expression of mRNA:
- ATG4B, BECN1, DYNC1I2, MAP1LC3A, MAP1LC3B (PMID 26541719)
- IL1B, IL4, TNF (PMID 24412236)

Avermectin results in increased expression of protein:
- BECN1, DYNC1I2, MAP1LC3A, MAP1LC3B (PMID 26541719)

Avermectin results in decreased expression of mRNA:
- IFNG (PMID 24412236)
- MAPKAP1 (PMID 26541719)

Effects on cell and tissue processes:
- avermectin results in increased autophagosome assembly, in Spleen (PMID 26541719)
- avermectin results in increased detection of oxidative stress, in Spleen (PMID 24412236)
